13beta-methyl 19-nor-steroid
Ovis aries, Comparative Toxicogenomics Database, MeSH C422565

Interactions in context:
- 13beta-methyl 19-nor-steroid inhibits the reaction [IFNE protein promotes the reaction [Progesterone results in increased expression of CST3 mRNA]] (PMID 16556762)
- 13beta-methyl 19-nor-steroid inhibits the reaction [Progesterone results in increased expression of CST3 mRNA] (PMID 16556762)
- 13beta-methyl 19-nor-steroid inhibits the reaction [IFNE protein inhibits the reaction [Progesterone results in increased expression of CTSB mRNA]] (PMID 16099855)
- 13beta-methyl 19-nor-steroid inhibits the reaction [Progesterone results in decreased expression of CTSK mRNA] (PMID 16099855)
- [Progesterone co-treated with 13beta-methyl 19-nor-steroid co-treated with IFNE protein] results in increased expression of CTSZ mRNA (PMID 16099855)
- 13beta-methyl 19-nor-steroid inhibits the reaction [Progesterone results in increased expression of STC1 mRNA] (PMID 16452456)
